Cholesterol metabolism in Cricetulus griseus
Subsystem of iCHOv1_DG44, a genome-scale metabolic model of Cricetulus griseus. It holds 29 reactions and 16 genes.
The model file names no subsystems; reactions are grouped by the subsystem or pathway that their identifiers have in BiGG, VMH, KEGG or MetaCyc, so a group may be only a fragment of its pathway.

1. Esterification of cholesterol to cholesterol ester within enterocytes (CHOLESACATc)
   Rtotalcoa c + Chsterol c => CoA + Cholesterol ester  (cytosol)
   Genes: Soat1 or Soat2

2. Hydroxymethylglutaryl-CoA lyase (HMGLm), EC 4.1.3.4
   Hydroxymethylglutaryl CoA => Acetoacetate + Acetyl-CoA  (mitochondria)
   Genes: Hmgcl

3. Acetoacetate:CoA ligase (AMP-forming) Butanoate metabolism EC:6.2.1.16 (r0321)
   Acetoacetate + ATP + CoA => Acetoacetyl-CoA + AMP + Diphosphate  (mitochondria)

4. Hydroxymethylglutaryl-CoA lyase (HMGLx), EC 4.1.3.4
   Hydroxymethylglutaryl CoA => Acetoacetate + Acetyl-CoA  (peroxisome/glyoxysome)
   Genes: Hmgcl

5. Acetyl-CoA:acetyl-CoA C-acetyltransferase (ACACT1x), EC 2.3.1.9
   2 Acetyl-CoA => Acetoacetyl-CoA + CoA  (peroxisome/glyoxysome)
   Genes: Acat1

6. (S)-3-Hydroxy-3-methylglutaryl-CoA acetoacetyl-CoA-lyase (CoA-acetylating) Synthesis and degradation of ketone bodies / Valine, leucine and isoleucine degradation / Butanoate metabolism EC:2.3.3.10 (r0463)
   CoA + H+ + Hydroxymethylglutaryl CoA <=> Acetoacetyl-CoA + Acetyl-CoA + H2O  (peroxisome/glyoxysome)

7. Sterol O-acyltransferase (acyl-Coenzyme A: cholesterol acyltransferase) 1 (SOAT11_cho)
   R group 1 Coenzyme A + Chsterol c => CoA + Cholesterol ester  (cytosol)
   Genes: Soat1 or Soat2

8. Sterol O-acyltransferase (acyl-Coenzyme A: cholesterol acyltransferase) 1 (SOAT12_cho)
   R group 2 Coenzyme A + Chsterol c => CoA + Cholesterol ester  (cytosol)
   Genes: Soat1 or Soat2

9. Dimethylallyltranstransferase (DMATTx), EC 2.5.1.1
   Dimethylallyl diphosphate + Isopentenyl diphosphate => Geranyl diphosphate + Diphosphate  (peroxisome/glyoxysome)
   Genes: Fdps

10. Geranyltranstransferase (GRTTx), EC 2.5.1.10
   Geranyl diphosphate + Isopentenyl diphosphate => Farnesyl diphosphate + Diphosphate  (peroxisome/glyoxysome)
   Genes: Fdps

11. C-4 sterol methyl oxidase (4,4-dimethylzymosterol) (C4STMO1r)
   4 4 dimethylzymosterol + 3 H+ + 3 NADPH + 3 O2 => 4 Methylzymosterol intermediate 1 + 4 H2O + 3 NADP+  (endoplasmic reticulum)
   Genes: Msmo1

12. C-3 sterol dehydrogenase (4-methylzymosterol) (C3STDH1r), EC 5.3.3.1
   4 Methylzymosterol intermediate 1 + NAD+ => 4 Methylzymosterol intermediate 2 + CO2 + H+ + NADH  (endoplasmic reticulum)
   Genes: Nsdhl

13. C-3 sterol dehydrogenase (4-methylzymosterol) (C3STDH1Pr)
   4 Methylzymosterol intermediate 1 + NADP+ <=> 4 Methylzymosterol intermediate 2 + CO2 + H+ + NADPH  (endoplasmic reticulum)
   Genes: Nsdhl

14. C-4 methyl sterol oxidase (C4STMO2Pr)
   4 Methylzymosterol intermediate 2 + NADP+ + O2 => CO2 + H+ + NADPH + Zymosterol intermediate 2  (endoplasmic reticulum)
   Genes: Nsdhl

15. C-3 sterol keto reductase (zymosterol) (C3STKR2r)
   H+ + NADPH + Zymosterol intermediate 2 => NADP+ + Zymosterol  (endoplasmic reticulum)
   Genes: Hsd17b7

16. 3-beta-hydroxysteroid-delta(8),delta(7)-isomerase (EBP1r), EC 5.3.3.5
   Zymosterol => 5alpha-Cholesta-7,24-dien-3beta-ol  (endoplasmic reticulum)
   Genes: Ebp

17. Lathosterol oxidase (LSTO1r)
   5alpha-Cholesta-7,24-dien-3beta-ol + H+ + NADPH + O2 => 7-Dehydrodesmosterol + 2 H2O + NADP+  (endoplasmic reticulum)
   Genes: Sc5d

18. 7-dehydrocholesterol reductase (DHCR71r), EC 1.3.1.21
   7-Dehydrodesmosterol + H+ + NADPH => Desmosterol; 3beta-cholesta-5,24-dien-3-ol + NADP+  (endoplasmic reticulum)
   Genes: Dhcr7

19. 24-dehydrocholesterol reductase [Precursor] (DHCR243r)
   Desmosterol; 3beta-cholesta-5,24-dien-3-ol + FADH2 => Chsterol c + FAD  (endoplasmic reticulum)
   Genes: Dhcr24

20. Delta24-sterol reductase Biosynthesis of steroids EC:1.3.1.72 (r1380)
   H+ + NADPH + Zymosterol <=> NADP+ + 5alpha-cholest-8-en-3beta-ol  (endoplasmic reticulum)

21. 3-beta-hydroxysteroid-delta(8),delta(7)-isomerase (EBP2r), EC 5.3.3.5
   5alpha-cholest-8-en-3beta-ol <=> 5alpha-Cholest-7-en-3beta-ol  (endoplasmic reticulum)
   Genes: Ebp

22. Lathosterol oxidase (LSTO2r), EC 1.14.21.6
   H+ + 5alpha-Cholest-7-en-3beta-ol + NADPH + O2 => Cholesta-5,7-dien-3beta-ol + 2 H2O + NADP+  (endoplasmic reticulum)
   Genes: Sc5d

23. 7-dehydrocholesterol reductase (DHCR72r), EC 1.3.1.21
   Cholesta-5,7-dien-3beta-ol + H+ + NADPH => Chsterol c + NADP+  (endoplasmic reticulum)
   Genes: Dhcr7

24. C-4 methyl sterol oxidase (C4STMO2r)
   4 Methylzymosterol intermediate 2 + NAD+ + O2 => CO2 + H+ + NADH + Zymosterol intermediate 2  (endoplasmic reticulum)
   Genes: Msmo1 or Nsdhl

25. Hydroxymethylglutaryl CoA synthase (HMGCOAS), EC 2.3.3.10
   Acetoacetyl-CoA + Acetyl-CoA + H2O => CoA + H+ + Hydroxymethylglutaryl CoA  (cytosol)
   Genes: Hmgcs1

26. Squalene synthase (SQLSr), EC 2.5.1.21
   2 Farnesyl diphosphate + H+ + NADPH => NADP+ + 2 Diphosphate + Squalene  (endoplasmic reticulum)
   Genes: Fdft1

27. Squalene epoxidase  endoplasmic reticular  NADP (SQLEr), EC 1.14.13.132, 1.14.99.7, 1.14.14.17
   H+ + NADPH + O2 + Squalene => S Squalene 2 3 epoxide + H2O + NADP+  (endoplasmic reticulum)
   Genes: Sqle

28. Cytochrome P450 lanosterol 14-alpha-demethylase (LNS14DMr)
   2 H+ + Lanosterol + 3 NADPH + 3 O2 => 4 4 dimethylcholesta 8 14 24 trienol + Formate + 4 H2O + 3 NADP+  (endoplasmic reticulum)
   Genes: LOC100762189

29. Cholesterol monooxygenase (P450SCC1m), EC 1.14.15.6
   Chsterol c + H+ + NADPH + O2 => 20alpha-hydroxy cholesterol + H2O + NADP+  (mitochondria)